adgrl1.1 (ZFIN:ZDB-GENE-130116-2)
Organism: Danio rerio
Type: Gene Ontology causal activity model

Annotated activities:
- adgrl1.1 acts causally upstream of or within neuron development [mutant phenotype: PMID 22508465]